Organism: Homo sapiens
Type: enzyme
EC: 2.7.11.1, 2.7.10.2
Domains: Pkinase (PF00069)

Associated metabolites:
Adenosine triphosphate; ADP

Gene Ontology:
Function: atp binding; protein kinase activity; protein serine/threonine kinase activity; purine nucleotide binding; adenyl nucleotide binding; kinase activity; transferase activity, transferring phosphorus-containing groups; transferase activity; catalytic activity; nucleotide binding; binding
Process: protein amino acid phosphorylation; macromolecule metabolism; metabolism; physiological process; protein modification; biopolymer modification; biopolymer metabolism

References:
PMID 12477932

Protein: Eukaryotic translation initiation factor 2-alpha kinase 3 (gene EIF2AK3, UniProt Q9NZJ5, HMDBP09502)